Hepatocyte-Conditional Knockout of Phosphatidylethanolamine Binding Protein 4 Aggravated LPS/D-GalN-Induced Acute Liver Injury via the TLR4/NFKB Pathway
Hepatocyte-Conditional Knockout of Phosphatidylethanolamine Binding Protein 4 Aggravated LPS/D-GalN-Induced Acute Liver Injury via the TLR4/NF-κB Pathway. Xiao-qin Qu, et al. Front Immunol. 2022;13:901566. PMC9304715, F5

Schematic of PEBP4-driven TLR4/NF-κB signaling pathway-associated inflammatory and apoptotic talk in LPS/D-GalN-induced ALI. PEBP4 CKO could activate the TLR4/NF-κB signaling pathway, promote NF-κB translocation into the nucleus, and then regulate the transcription of inflammatory factors and apoptotic genes to mediate acute liver injury (ALI) from both inflammation and apoptosis. TLR4 inhibitor (TAK-242) and NF-κB inhibitor (PDTC) could partially reverse these effects.

Automatic matches of the figure's words to Homo sapiens gene names (unchecked): PEBP4, MPO, TLR4, BAX
Automatic matches of the figure's words to Mus musculus gene names (unchecked): Pebp4, Mpo, Bax, Bc1
